Organism: Homo sapiens
Location: Multi-pass membrane protein; Apical cell membrane
General function: Involved in neurotransmitter:sodium symporter activity
Specific function: Mediates the calcium-dependent uptake of imino acids such as L-proline, N-methyl-L-proline and pipecolate as well as N- methylated amino acids
Domains: SNF (PF00209)

Pathways
Amiloride Action Pathway (SMP00133); Bendroflumethiazide Action Pathway (SMP00090); Blue diaper syndrome (SMP00583); Bumetanide Action Pathway (SMP00088); Chlorothiazide Action Pathway (SMP00078); Chlorthalidone Action Pathway (SMP00122); Cyclothiazide Action Pathway (SMP00103); Cystinuria (SMP00723); Eplerenone Action Pathway (SMP00135); Ethacrynic Acid Action Pathway (SMP00097); Furosemide Action Pathway (SMP00115); Glucose Transporter Defect (SGLT2) (SMP00184); Hartnup Disorder (SMP00189); Hydrochlorothiazide Action Pathway (SMP00100); Hydroflumethiazide Action Pathway (SMP00108); Iminoglycinuria (SMP00193); Indapamide Action Pathway (SMP00110); Kidney Function (SMP00483); Lysinuric Protein Intolerance (SMP00197); Lysinuric protein intolerance (LPI) (SMP00585); Methyclothiazide Action Pathway (SMP00081); Metolazone Action Pathway (SMP00105); Polythiazide Action Pathway (SMP00080); Quinethazone Action Pathway (SMP00091); Spironolactone Action Pathway (SMP00134); Torsemide Action Pathway (SMP00118); Triamterene Action Pathway (SMP00132); Trichlormethiazide Action Pathway (SMP00121)

Associated metabolites
Calcium; Sodium

Gene Ontology
Component: membrane; membrane part; cell part; intrinsic to membrane; integral to membrane; integral to plasma membrane
Function: transporter activity; neurotransmitter:sodium symporter activity; neurotransmitter transporter activity; transmembrane transporter activity
Process: neurotransmitter transport; transport; establishment of localization

References
PMID 15489334, PMID 11352561, PMID 9932288, PMID 15632147

Protein: Sodium- and chloride-dependent transporter XTRP3 (gene SLC6A20, UniProt Q9NP91, HMDBP07987, locus 3p21.3); also called Sodium/imino-acid transporter 1, Solute carrier family 6 member 20, Transporter rB21A homolog